Emedastine H1 Antihistamine Smooth Muscle Relaxation Action Pathway (SMP0174903)

Organism: Homo sapiens
Category: Metabolite Pathway / Drug Action

Summary
Emedastine is an H1-antihistamine used topically to manage symptoms of allergic conjunctivitis.. H1-antihistamines interfere with the agonist action of histamine at the H1 receptor and are administered to attenuate inflammatory process in order to treat conditions such as allergic rhinitis, allergic conjunctivitis, and urticaria. H1-antihistamines act on H1 receptors in T-cells to inhibit the immune response, in blood vessels to constrict dilated blood vessels, and in smooth muscles of lungs and intestines to relax those muscles. H1-antihistamines interfere with the agonist action of histamine at the H1 receptor and are administered to attenuate inflammatory process in order to treat conditions such as allergic rhinitis, allergic conjunctivitis, and urticaria. H1-antihistamines act on H1 receptors in T-cells to inhibit the immune response, in blood vessels to constrict dilated blood vessels, and in smooth muscles of lungs and intestines to relax those muscles. Allergies causes blood vessel dilation which causes swelling (edema) and fluid leakage. Emedastine also inhibits the H1 histamine receptor on bronchiole smooth muscle myocytes. This normally activates the Gq signalling cascade which activates phospholipase C which catalyzes the production of Inositol 1,4,5-trisphosphate (IP3) and Diacylglycerol (DAG). Because of the inhibition, IP3 doesn't activate the release of calcium from the sarcoplasmic reticulum, and DAG doesn't activate the release of calcium into the cytosol of the endothelial cell. This causes a low concentration of calcium in the cytosol, and it, therefore, cannot bind to calmodulin.Calcium bound calmodulin is required for the activation of myosin light chain kinase. This prevents the phosphorylation of myosin light chain 3, causing an accumulation of myosin light chain 3. This causes muscle relaxation, opening up the bronchioles in the lungs, making breathing easier.

Proteins
Protein kinase C alpha type (PRKCA, P17252); Myosin light chain kinase, smooth muscle (MYLK, Q15746); Histamine H1 receptor (HRH1, P35367); Voltage-dependent P/Q-type calcium channel subunit alpha-1A (CACNA1A, O00555); Voltage-dependent L-type calcium channel subunit beta-1 (CACNB1, Q02641); Voltage-dependent calcium channel subunit alpha-2/delta-2 (CACNA2D2, Q9NY47); Inositol 1,4,5-trisphosphate receptor type 1 (ITPR1, Q14643); Myosin light chain 3 (MYL3, P08590); Calmodulin-1 (CALM1, P0DP23); Phospholipase; Calmodulin; Kinase

Genes in the diagram
GNAQ, PLCB1, PPP1CB

Compounds and other labels in the diagram
Calcium; diacylglycerol; Emedastine; Histamine; Inhibition; Inositol 1,4,5-trisphosphate; Magnesium; Manganese; Phosphatidylinositol 4,5-bisphosphate; Protein

References
PMID 29126136, PMID 17139284, PMID 17016423, PMID 26499181, PMID 6387510, PMID 6385987, PMID 7925473, PMID 12508121, PMID 3417683, PMID 3357795, PMID 2789520, PMID 11118617, PMID 10760467, PMID 9628581, PMID 10198165